Gart: innate immunity interactions
Curated in InnateDB. Organism: Mus musculus.

- Eed interacts with Gart (physical association). coimmunoprecipitation, stem cell, embryo, PMID 24457600; affinity chromatography technology, PMID 24457600